gatad1 (ZFIN:ZDB-GENE-050629-1)
Organism: Danio rerio
Type: Gene Ontology causal activity model

Other statements:
- gatad1 (located in I band) [direct assay: PMID 28955713]
- gatad1 (located in nucleus) [direct assay: PMID 28955713]